MNXR102646: phenolphthiodolone synthesis

Reaction: CO2 (MNXM13) + Phenolic phthiodiolone (MNXM7642) = Phenolic phthiocerol precursor (MNXM7640)
Not balanced or not checked.

The same reaction in each source database:
- BiGG PHTHDLS2: CO2 CO2 + Phenolic phthiodiolone = H+ + Phenolic phthiocerol precursor
- ModelSEED rxn10744 (phenolphthiodolone synthesis; PHTHDLS2): H+ + phenolic phthiocerol precursor = CO2 + phenolic phthiodiolone
